Curated chemical-gene interactions, Comparative Toxicogenomics Database
Organism: Mus musculus

The compound results in decreased activity of protein:
- Comt (PMID 20726980)

Compound: OR486 (MeSH C057726)
